Proposed mechanism
Cobalt-catalyzed difluoroalkylation of tertiary aryl ketones for facile synthesis of quaternary alkyl difluorides. Chao Li, et al. Nat Commun. 2018;9:4951. PMC6251884, Fig. 5

Proposed mechanism. The possible reaction pathway based on our studies and the previous literatures
